ARPC3 (Homo sapiens): relations recorded in Comparative Toxicogenomics Database
This database curates links between chemicals and genes. Its gene-to-gene pairs are inferred by rule, often only because both genes are linked to the same chemical, so the cited papers may not show a direct effect.

ARPC3 has its expression controlled by INS [PMID 28628672].
ARPC3 has its state changed by ABCC1 [PMID 12018890, 23052202, 26598702]; AQP7 [PMID 11972053, 32406909]; AQP9 [PMID 11972053, 15336539, 16968895, 19100828, 19341753, 23563754 and 3 more]; AS3MT [PMID 28537708, 32406909]; CSF3 [PMID 22940758, 26598702]; CTSL [PMID 23968587, 32406909]; GSTO1 [PMID 16930657, 32406909]; PNP [PMID 12928150, 19248796, 32406909]; SLC2A1 [PMID 17064664, 26598702]; SLCO1B1 [PMID 16479312, 32406909].
ARPC3 is affected by 1-chloro-2,4-dinitrobenzene; 3-isobutyl-1-methyl-7H-xanthine [PMID 28628672]; 5-fluorouracil [PMID 16709241]; Arsenic Trioxide [PMID 25419056, 26598702]; Bisphenol B [PMID 34186270]; CD437 [PMID 12958071]; all-trans-retinoic acid [PMID 17218384, 33167477]; arsenite(3-) [PMID 32406909]; benzo[a]pyrene [PMID 27901495]; bisphenol A [PMID 33376534, 37567409]; bisphenol F [PMID 28628672]; caffeine [PMID 35688186]; dexamethasone [PMID 28628672]; dicrotophos [PMID 28302478]; diuron [PMID 35967413]; doxorubicin [PMID 29803840]; genistein [PMID 22228119]; hydrogen peroxide [PMID 21179406]; indometacin [PMID 28628672]; ivermectin [PMID 32959892]; rotenone [PMID 33512557]; sunitinib [PMID 31533062]; tetrahydropalmatine [PMID 20109541]; thapsigargin [PMID 22378314]; vorinostat [PMID 27188386].
ARPC3 is in a complex with G3BP1.